Ligand: CCL18 (pulmonary and activation-regulated / PARC)
Organism: Homo sapiens

Receptors in cell-cell communication lists:
1. ???: listed by Kirouac 2010